Possible Homo sapiens genes, matched automatically to the figure's text: APC, GSK3B, INVS, CTNNB1
Possible Mus musculus genes, matched automatically to the figure's text: Apc, Gsk3b, Invs, Ctnnb1

Caption: Fluid flow flip the switch from canonical to noncanonical Wnt signaling pathway. In the absence of flow, ligand binding with the Frizzled and LRP5/6 complex results in the inactivation of the β-catenin destruction complex (GSK3β, CK1, APC, Axin), led to stabilization of cytoplasmic β-catenin, which translocate to nucleus and coactivate the transcription level of LEF-TCF family. Fluid flow stimulated primary cilia, which is thought to increase the expression of inversin (INVS) and then reduce the cytoplasmic levels of dishevelled (DVL) by increasing its proteasomal degradation pathway. This process is deemed as switch off canonical signal pathway due to the activation of β-catenin destruction complex. The question mark indicate uncertainty as to the INVS-DVL complexes localization. The dotted box mark indicate that whether β-catenin is phosphorylated and ubiquitylated within the cilium is unknown.
Paper: Primary cilium in kidney development, function and disease. Yunfeng Bai, et al. Front Endocrinol (Lausanne). 2022;13:952055. PMC9441790, F3
Pathway figure: Primary cilium in kidney development, function and disease
